Organism: Homo sapiens
Source: GPCRdb, family

Members (36):
ADRA1A, ADRA1B, ADRA1D, ADRA2A, ADRA2B, ADRA2C, ADRB1, ADRB2, ADRB3, CHRM1, CHRM2, CHRM3, CHRM4, CHRM5, DRD1, DRD2, DRD3, DRD4, DRD5, HRH1, HRH2, HRH3, HRH4, HTR1A, HTR1B, HTR1D, HTR1E, HTR1F, HTR2A, HTR2B, HTR2C, HTR4, HTR5A, HTR6, HTR7, TAAR1

Category: Aminergic receptors